Relations of Homo sapiens SNCAIP in Comparative Toxicogenomics Database, through Pathway Commons
Gene-to-gene relations here were derived automatically, often by joining two papers through a shared chemical. They need not mean that one gene acts on the other.

SNCAIP has its expression controlled by NOG [PMID 27188386]; TGFB1 [PMID 30165855].
SNCAIP is affected by 17beta-estradiol [PMID 17404688, 30165855]; 2,3,7,8-tetrachlorodibenzodioxine [PMID 21570461, 22298810]; Aflatoxin B2 alpha [PMID 30157460]; CGP 52608 [PMID 28238834]; aflatoxin B1 [PMID 27153756, 30157460]; all-trans-retinoic acid [PMID 23724009]; benzo[a]pyrene [PMID 27901495, 30157460]; benzo[a]pyrene diol epoxide I [PMID 20382639]; benzo[e]pyrene [PMID 30157460]; bisphenol A [PMID 31601247]; calcitriol [PMID 16002434]; cyclosporin A [PMID 27989131]; dorsomorphin [PMID 27188386]; entinostat [PMID 27188386]; fulvestrant [PMID 31601247]; mercury dibromide [PMID 26272509, 27188386]; methapyrilene [PMID 30157460]; methylmercury chloride [PMID 28001369]; p-chloromercuribenzoic acid [PMID 26272509, 27188386]; phenylmercury acetate [PMID 26272509, 27188386]; progesterone [PMID 17404688]; sodium arsenite [PMID 20371982, 28589171, 34032870]; sunitinib [PMID 31533062]; thimerosal [PMID 27188386]; trichostatin A [PMID 24935251].
SNCAIP is affected by valproic acid [PMID 24935251, 25979313, 26272509]; versicolorin A [PMID 32106047].
SNCAIP is in a complex with RORA.